MNXR190940: Dopamine:amet O-methyltransferase

Reaction: S-adenosyl-L-homocysteine + H(+) + 3-methoxytyramine = S-adenosyl-L-methionine + dopamine
Mass and charge balanced.
Compounds:
- S-adenosyl-L-homocysteine (MNXM1102167; chebi:57856), C14H20N6O5S, charge 0, SMILES NC1=NC=NC2=C1N=CN2[C@@H]1O[C@H](CSCC[C@H]([NH3+])C(=O)[O-])[C@@H](O)[C@H]1O
- H(+) (MNXM1; mnx:PROTON), H, charge 1, SMILES [H+]
- 3-methoxytyramine (MNXM3848; chebi:192089), C9H14NO2, charge 1, SMILES COC1=CC(CC[NH3+])=CC=C1O
- S-adenosyl-L-methionine (MNXM1363767; chebi:59789), C15H23N6O5S, charge 1, SMILES C[S+](CC[C@H]([NH3+])C(=O)[O-])C[C@H]1O[C@@H](N2C=NC3=C2N=CN=C3N)[C@H](O)[C@@H]1O
- dopamine (MNXM205; chebi:59905), C8H12NO2, charge 1, SMILES [NH3+]CCC1=CC=C(O)C(O)=C1
EC numbers: 2.1.1.6 (catechol O-methyltransferase)

The same reaction in each source database:
- BiGG DOPAMT (Dopamine:amet O-methyltransferase): S-Adenosyl-L-homocysteine + H+ + 3-Methoxytyramine = S-Adenosyl-L-methionine + Dopamine
- KEGG R04301 (S-adenosyl-L-methionine:catechol O-methyltransferase): S-Adenosyl-L-methionine + Dopamine <=> S-Adenosyl-L-homocysteine + 3-Methoxytyramine
- MetaCyc RXN6666-7: S-adenosyl-L-methionine + dopamine => H+ + S-adenosyl-L-homocysteine + 3-methoxytyramine
- Rhea 72255: dopamine + S-adenosyl-L-methionine = 3-methoxytyramine + S-adenosyl-L-homocysteine + H(+)
- ModelSEED rxn02994 (S-Adenosyl-L-methionine:catechol O-methyltransferase; R04301): S-Adenosyl-L-methionine + Dopamine = S-Adenosyl-homocysteine + H+ + 3-Methoxytyramine
- ModelSEED rxn27001 (RXN6666-7.e; S-Adenosyl-L-methionine:catechol O-methyltransferase): S-Adenosyl-L-methionine + Dopamine = S-Adenosyl-homocysteine + H+ + 3-Methoxytyramine
- VMH DOPAMT: S-Adenosyl-L-methionine + Dopamine => h + S-Adenosyl-L-homocysteine + 3-Methoxytyramine
